KEGG pathway maps for (A) non-small cell lung cancer (hsa05223) and (B) EGFR tyrosine kinase inhibitor resistance (hsa01521)
KEGG: new perspectives on genomes, pathways, diseases and drugs. Minoru Kanehisa, et al. Nucleic Acids Res. 2017 Jan 4;45(Database issue):D353-D361. PMC5210567, F4

KEGG pathway maps for (A) non-small cell lung cancer (hsa05223) and (B) EGFR tyrosine kinase inhibitor resistance (hsa01521). Some of the well-known molecular target drugs are included in these maps.

Candidate Homo sapiens genes, from OCR of the figure and alias matching: FHIT, BAD, ERBB2, DAO, CASP9, RARA, EGFR, PTEN, HRG, NF1, BAX, GAS6, AXL
